Berzins2022 - Crypthecodinium cohnii medium scale model (BioModels MODEL2112300001): Synthesis and degradation of ketone bodies
Organism: Crypthecodinium cohnii
1 reaction.

- NAD+ + (R)-3-Hydroxybutanoate ⇌ Acetoacetate + H+ + NADH in the mitochondrion. 3-Hydroxybutanoate:NAD+ oxidoreductase, mitochondria (EC 1.1.1.30), no gene assigned. Included by getKEGGModelForOrganism (using HMMs)